Ketamine
Macaca mulatta, Comparative Toxicogenomics Database, MeSH D007649

Ketamine results in increased expression of protein:
- CASP3 (PMID 17426105)

Ketamine results in increased expression of mRNA:
- GRIN1 (PMID 17426105)
